Pathway figure: Signaling pathway and GO analyses were performed to identify the biological functions of the subsets of differentially expressed genes after BP5 treatment
Paper: The immunomodulatory peptide bursopentin (BP5) enhances proliferation and induces sIgM expression in DT40 cells. Xiang-Bo Ji, et al. Afr Health Sci. 2018 Dec;18(4):1292-1302. PMC6354878, SF1
Automatic matches of the figure's words to Homo sapiens gene names (unchecked): TRAF3, TRAF2, TRAF4, RAB34, TRAF1, TRAF5, TRAF6, TRAF7, NEUROG1

Caption: Signaling pathway and GO analyses were performed to identify the biological functions of the subsets of differentially expressed genes after BP5 treatment. Enriched genes associated with signaling pathways were identified according to the Kyoto Encyclopedia of Genes and Genomes database. Eight signaling pathways were affected by BP5 treatment, including the Toll-like receptor (TLR) signaling pathway, mitogen-activated protein kinase (MAPK) signaling pathway, ubiquitin-mediated proteolysis, and Wnt signaling pathway (Table 1 and , more information is shown in –). Most of these signaling pathways are involved in pre-B lymphocyte development and humoral immunity.
